Organism: Homo sapiens

Regulation collected from pathway and interaction resources:
AR (Androgen receptor) regulates transcription of [this gene product] [HTRIdb; PMID 20610535]
Binding partners, no direction known: CELF3 [HPRD, SPIKE; PMID 16169070]

Intercellular roles and location: intracellular

Target: SOBP
Identifier: A7XYQ1
Protein name: Sine oculis-binding protein homolog